Organism: Mus musculus
Assembly: Heterodimer

Components:
1. Kpna2 (Importin subunit alpha-1, UniProt P52293), 1 copy
2. Kpnb1 (Importin subunit beta-1, UniProt P70168), 1 copy

Evidence: biological system reconstruction evidence based on orthology evidence used in manual assertion (ECO:0005544)
References: PMID 10353244, PMID 7627554, PMID 26173234

Complex: Importin complex, KPNA2 variant
Complex Portal accession: CPX-1054
Also called: Karyopherin complex; IMA1-IMB1 complex; Importin complex alpha1-beta1

A nuclear import complex that functions as a nuclear import receptor for proteins containing a nuclear localisation signal (NLS). Subunit Kpna2 specifically and directly binds to substrates containing either a simple or bipartite NLS motif. Docking of the importin/substrate complex to the nuclear pore complex (NPC) is mediated by Kpnb1. Kpnb1 binds to nucleoporin FxFG repeats and the complex is subsequently translocated through the pore by an energy requiring, Ran-dependent mechanism. At the nucleoplasmic side of the NPC, Ran-GTP (P62827) binds to Kpnb1, the three components separate and Kpna2 and Kpnb1 are re-exported from the nucleus to the cytoplasm where GTP is hydrolysed. The directionality of nuclear import is thought to be conferred by an asymmetric distribution of the GTP- and GDP-bound forms of Ran between the cytoplasm and nucleus.

Properties: The N-terminal importin-beta-binding (IBB) domain of the alpha chain also contains the nuclear targeting signal. The beta chain interacts with Ran via its N-terminal HEAT domains and with the IBB domain of the alpha chain via its C-terminus. It probably binds the nuclear pore complex via several of its HEAT domains.

Gene Ontology: cytosol (GO:0005829); nucleoplasm (GO:0005654); protein import into nucleus (GO:0006606); nuclear import signal receptor activity (GO:0061608); NLS-dependent protein nuclear import complex (GO:0042564)